hinokiflavone
organism not stated, Comparative Toxicogenomics Database, MeSH C060299

Interactions in context:
- hinokiflavone binds to and results in decreased activity of MMP9 protein (PMID 24473069)

Effects on cell and tissue processes:
- hinokiflavone results in increased negative regulation of cell migration, in Colon, Cell Line, Tumor (PMID 30575109)
